Relations of Homo sapiens RHOBTB3 in Comparative Toxicogenomics Database, through Pathway Commons
This database curates links between chemicals and genes. Its gene-to-gene pairs are inferred by rule, often only because both genes are linked to the same chemical, so the cited papers may not show a direct effect.

RHOBTB3 has its expression controlled by EGF [PMID 24758408]; ESR1 [PMID 19059307]; NOG [PMID 27188386]; PIK3CA [PMID 20453058].
RHOBTB3 has its state changed by CXCL8 [PMID 25435355, 28238931]; HSPA1A [PMID 25435355, 31730894].
RHOBTB3 is affected by 17beta-estradiol [PMID 14699072, 20823114, 21185374, 24758408, 32145629]; 17beta-hydroxy-5alpha-androstan-3-one [PMID 29581250]; 2,3,7,8-tetrachlorodibenzodioxine [PMID 19933214, 20106945, 21632981, 32109520, 33387578]; 4-\{[(5,5,8,8-tetramethyl-5,6,7,8-tetrahydronaphthalen-2-yl)carbonyl]amino\}benzoic acid [PMID 16982809]; Arsenic [PMID 36861143]; CGP 52608 [PMID 28238834]; N(alpha)-methyl-L-tryptophan [PMID 31054353]; Rosiglitazone [PMID 16982809]; Selenium [PMID 19244175]; Vitamin E [PMID 19244175]; aflatoxin B1 [PMID 27153756, 30157460]; all-trans-retinoic acid [PMID 21934132]; aristolochic acid A [PMID 33212167]; benzo[a]pyrene [PMID 25435355, 27901495, 30157460]; benzo[a]pyrene diol epoxide I [PMID 20018196]; bilirubin IXalpha [PMID 20196124]; bisphenol A [PMID 29275510, 30816183, 33296240, 34947998]; bucladesine [PMID 20823114]; cadmium dichloride [PMID 26472689]; carbamazepine [PMID 25979313]; cisplatin [PMID 27392435, 27594783]; cobalt dichloride [PMID 19320972, 19376846, 24386269]; copper(II) sulfate [PMID 19549813]; cyclosporin A [PMID 20106945, 25562108]; dexamethasone [PMID 12782123, 25047013, 34464682].
RHOBTB3 is affected by dorsomorphin [PMID 27188386]; doxorubicin [PMID 29803840]; iron molecular entity [PMID 28483490]; isotretinoin [PMID 20436886]; medroxyprogesterone acetate [PMID 20823114]; mercury dibromide [PMID 26272509, 27188386]; methyl methanesulfonate [PMID 23649840]; methylmercury chloride [PMID 23179753, 26272509, 27188386, 28001369]; nickel atom [PMID 24768652, 25583101]; panobinostat [PMID 26272509, 27188386]; paracetamol [PMID 21420995]; phenobarbital [PMID 19159669]; phenylmercury acetate [PMID 26272509, 27188386]; potassium chromate [PMID 22714537]; quercetin [PMID 21632981]; raloxifene hydrochloride [PMID 14699072, 19059307]; sunitinib [PMID 31533062]; tamoxifen [PMID 14699072, 19059307]; testosterone enanthate [PMID 17440010]; thimerosal [PMID 27188386]; trichostatin A [PMID 24935251, 26272509, 27188386]; triclosan [PMID 30510588]; urethane [PMID 28818685]; ursodeoxycholic acid [PMID 18422935]; valproic acid [PMID 17292431, 23179753, 24383497, 25979313, 26272509, 27188386 and 1 more].
RHOBTB3 is affected by vorinostat [PMID 26272509, 27188386]; zoledronic acid [PMID 24714768].
RHOBTB3 is in a complex with RORA.